diisodecyl phthalate
Chrysemys picta, Comparative Toxicogenomics Database, MeSH C042080

Interactions in context:
- diisodecyl phthalate binds to and results in increased activity of THRA protein (PMID 33049310)
